Decrease of neuronal network function leads to autism-like behavior
Key event relationship 3123, AOP-Wiki
Upstream event: Decrease of neuronal network function
Downstream event: autism-like behavior

Part of:
- Estrogen antagonism leading to increased risk of autism-like behavior (AOP 522)